Reaction: 1-(5Z,8Z,11Z,14Z-eicosatetraenoyl)-sn-glycero-3-phosphate + H2O = 1-(5Z,8Z,11Z,14Z-eicosatetraenoyl)-sn-glycerol + phosphate
Mass and charge balanced.

The same reaction in each source database:
- Rhea: 1-(5Z,8Z,11Z,14Z-eicosatetraenoyl)-sn-glycero-3-phosphate + H2O = 1-(5Z,8Z,11Z,14Z-eicosatetraenoyl)-sn-glycerol + phosphate
- SABIO-RK: H2O + 1-Arachidonoyl-sn-glycerol 3-phosphate = Phosphate + 1-Arachidonoylglycerol

Names: lipid-phosphate phosphatase
EC numbers: 3.1.3.76 (lipid-phosphate phosphatase)
Source identifiers: Rhea 53600, SABIO-RK 15870
MetaNetX MNXR170097
